Equation: 4-deoxy-L-erythro-hex-4-enopyranuronate = (4S,5S)-4,5-dihydroxy-2,6-dioxohexanoate
Left side:
- 4-deoxy-L-erythro-hex-4-enopyranuronate: CHEBI:195276; formula C6H7O6, charge -1; SMILES O=C([O-])C1=C[C@H](O)[C@H](O)C(O)O1
Right side:
- (4S,5S)-4,5-dihydroxy-2,6-dioxohexanoate: CHEBI:57442; formula C6H7O6, charge -1; SMILES O=C[C@@H](O)[C@@H](O)CC(=O)C(=O)[O-]
Reaction SMILES (left to right): O=C([O-])C1=C[C@H](O)[C@H](O)C(O)O1>>[H]C(=O)[C@@H](O)[C@@H](O)CC(=O)C(=O)[O-]
Status: approved, chemically balanced.

Literature: PMID:27185956

Enzyme classification: EC 4.2.99.25, unsaturated pyranuronate lyase
Cross-references: MetaCyc RXN-12877; KEGG R13197
Rhea entry RHEA:76571.
